# 3-dehydro-4-phospho-D-erythronate carboxy-lyase
KEGG reaction R11717

[Equation]
3-Dehydro-4-phospho-D-erythronate <=> Glycerone phosphate + CO2

[Compounds]
* CO2 (C00011, CO2)
* Glycerone phosphate (C00111, C3H7O6P)
* 3-Dehydro-4-phospho-D-erythronate (C21610, C4H7O8P)

[Substrate-product pairs]
* Glycerone phosphate / 3-Dehydro-4-phospho-D-erythronate (RC01721)

[Enzymes]
* 3-dehydro-4-phosphotetronate decarboxylase (EC 4.1.1.104)

[Orthologs]
* 3-dehydro-4-phosphotetronate decarboxylase (otnC, K22130): E. coli ygbL

[Cross-references]
* RHEA: 52419
